Caption: Mechanistic scheme depicting immune escape of CRC cells via MSC-EVs (Adobe Illustrator CS6, Adobe, San Jose, CA, USA). Secretion of MSC-EVs into CRC cells increased the expression of miR-222 in the cells. miR-222 targeted ATF3 to inhibit its activity, which led to the activation of ATF3-regulated AKT pathway and a subsequent increase in CRC cell malignant phenotype and immune escape
Paper: Extracellular vesicles-derived microRNA-222 promotes immune escape via interacting with ATF3 to regulate AKT1 transcription in colorectal cancer. Shiquan Li, et al. BMC Cancer. 2021;21:349. PMC8017736, F8
Pathway figure: Mechanistic scheme depicting immune escape of CRC cells via MSC-EVs (Adobe Illustrator CS6, Adobe, San Jose, CA, USA)
